12-Methyltetradecanoic acid
KEGG compound C16665

Properties:
- Formula: C15H30O2
- Exact mass: 242.2246
- Mol weight: 242.40

Pathways:
- Two-component system (map02020)

Classification:
- Lipids > FA  Fatty acyls > FA01 Fatty Acids and Conjugates > FA0102 Branched fatty acids

Cross-references:
- PubChem: 51090989
- ChEBI: 39251
- LIPIDMAPS: LMFA01020008
- NIKKAJI: J387.978J
